benzatropine
Type: synthetic organic, approved drug

Targets:
B0AT1 [SLC6A19] (inhibitor, inhibition; pIC50 4.4; human; PMID 28176326)
DAT [Slc6a3] (inhibitor, inhibition; pKi 6.9; rat; PMID 7562926)
M1 receptor [Chrm1] (antagonist; pKi 9.0; rat; PMID 7562926)
M2 receptor [Chrm2] (antagonist; pKi 8.6; rat; PMID 7562926)